# amyA

Organism: Escherichia coli K-12 MG1655
Source: RegulonDB 14.5
Location: 2006156-2007643, forward strand
Promoter sequences: the transcription start is the capital letter

Genes in order:
1. amyA (b1927): α-amylase

Transcription units:
- amyA, from promoter amyAp (sigma70), start -41 from amyA, sequence gctccgcaggataacctcttttgaatctgaatgagtcgatggctcgcgaataatccgattAcggctacgcttctaatgttc; ends at a mapped terminator. Weak evidence, PMID 1400215.
